Protein neddylation in Xenopus laevis (African clawed frog)

Class: Protein modification

Member: NEDD8-activating enzyme E1 regulatory subunit, gene nae1, UniProt Q6NTW6
  Function: Regulatory subunit of the dimeric uba3-nae1 E1 enzyme. E1 activates nedd8 by first adenylating its C-terminal glycine residue with ATP, thereafter linking this residue to the side chain of the catalytic cysteine, yielding a nedd8-uba3 thioester and free AMP. E1 finally transfers nedd8 to the catalytic cysteine of ube2m (By similarity). The covalent attachment of nedd8 to target proteins is known as 'neddylation' and the process is involved in the regulation of cell growth, viability and development.
Member: NEDD8-conjugating enzyme UBE2F, gene ube2f, UniProt Q6IRC7, EC 2.3.2.34
  [E1 NEDD8-activating enzyme]-S-[NEDD8 protein]-yl-L-cysteine + [E2 NEDD8-conjugating enzyme]-L-cysteine = [E1 NEDD8-activating enzyme]-L-cysteine + [E2 NEDD8-conjugating enzyme]-S-[NEDD8-protein]-yl-L-cysteine.
  Function: Accepts the ubiquitin-like protein NEDD8 from the UBA3-NAE1 E1 complex and catalyzes its covalent attachment to other proteins. Together with the E3 ubiquitin ligase rnf7/rbx2, specifically neddylates cullin-5 (cul5). Does not neddylate cul1, cul2, cul3, cul4a or cul4b.
  Evidence for the pathway: by similarity
Member: NEDD8-conjugating enzyme Ubc12, gene ube2m, UniProt Q6DCZ9, EC 2.3.2.34
  [E1 NEDD8-activating enzyme]-S-[NEDD8 protein]-yl-L-cysteine + [E2 NEDD8-conjugating enzyme]-L-cysteine = [E1 NEDD8-activating enzyme]-L-cysteine + [E2 NEDD8-conjugating enzyme]-S-[NEDD8-protein]-yl-L-cysteine.
